# adenylate kinase
KEGG ortholog K00939
Symbol: adk, AK
EC: 2.7.4.3

Reactions catalysed
  ATP + AMP <=> 2 ADP (R00127)
  ATP + dAMP <=> ADP + dADP (R01547)
  Thiamin diphosphate + ADP <=> Thiamin triphosphate + AMP (R11319)

Pathways
  Purine metabolism (map00230)
  Thiamine metabolism (map00730)
  Metabolic pathways (map01100)
  Biosynthesis of secondary metabolites (map01110)
  Nucleotide metabolism (map01232)
  Biosynthesis of cofactors (map01240)

Modules
  Adenine ribonucleotide biosynthesis, IMP => ADP,ATP (M00049)

Diseases
  T-B-Severe combined immunodeficiency (H00092)
  Anemia due to disorders of nucleotide metabolism (H00674)
  Reticular dysgenesis (H01128)
  Spermatogenic failure (H01282)

Functional classification
  KEGG Orthology (KO) > Brite Hierarchies > Protein families: signaling and cellular processes > Exosome
  Enzymes > 2. Transferases > 2.7  Transferring phosphorus-containing groups > 2.7.4  Phosphotransferases with a phosphate group as acceptor > 2.7.4.3  adenylate kinase
  Exosome > Exosomal proteins > Exosomal proteins of other body fluids (saliva and urine)

Genes in model organisms
  Homo sapiens (human): 100507855, AK7, AK8, AK1, AK2, AK4, AK5, 390877
  Mus musculus (house mouse): Ak1, Ak2, Ak4, Ak5, Ak8, Ak7
  Drosophila melanogaster (fruit fly): Ak1, Ak2
  Caenorhabditis elegans (nematode): let-754, F38B2.4, ZK673.2
  Saccharomyces cerevisiae (budding yeast): ADK1
  Arabidopsis thaliana (thale cress): ADK, AT2G39270, AT3G01820, AT5G35170, AMK2, AT5G50370, ADK1
  Escherichia coli K-12 MG1655: adk
  Bacillus subtilis subsp. subtilis 168: adk
  Rattus norvegicus (rat): Ak1, Ak2, Ak4, 301115, Ak8, Ak7, Ak5, Ak2-ps3
  Danio rerio (zebrafish): ak5, ak2, ak4, ak1, ak7b, ak5l, ak8
  Schizosaccharomyces pombe (fission yeast): adk1
  Oryza sativa japonica (Japanese rice): 4331502, 4337358, 4344470, OsJ_25843, 4345177, ADK-B, ADK-A
  Mycobacterium tuberculosis H37Rv: adk
  Pseudomonas aeruginosa PAO1: adk
  Synechocystis sp. PCC 6803: adk

Cross-references
  COG: COG0563
  GO: 0004017

References
  Cao W et al. Adenylate kinases 1 and 2 are part of the accessory structures in the mouse sperm flagellum. Biol Reprod 75:492-500 (2006) doi:10.1095/biolreprod.106.053512
  Dzeja P and Terzic A. Adenylate kinase and AMP signaling networks: Metabolic monitoring, signal communication and body energy sensing. Int J Mol Sci 10:1729-72 (2009) doi:10.3390/ijms10041729
